Organism: Homo sapiens
Modification: phosphorylation

Substrates and sites (the sources may list a subunit or partner of the modifying enzyme):
- CDKN1B: Ser10 [HPRD, KEA, PhosphoSite, REACH, RLIMS-P, Reactome, SIGNOR, Sparser, dbPTM, phosphoELM; PMID 12042314, 12093740, 12482975, 14504289, 15302935, 15735731, 10831586, 12782393, 18384876, 20811053, 21045138, 26528715, 27259381, 30393128, 32086342, 33444777]
- MBP: Ser155 [KEA; PMID 10880969]; Ser166 [KEA; PMID 10880969]; Ser181 [KEA; PMID 10880969]; Ser192 [KEA; PMID 10880969]; Ser299 [KEA, SIGNOR, phosphoELM; PMID 10880969, 16401070]
- NCOA3: Ser1062 [PhosphoSite]; Thr1067 [PhosphoSite]
- PAM: Ser839 [HPRD, KEA; PMID 10574929, 19651622, 17081983]; Ser860 [HPRD, KEA; PMID 10574929, 19651622, 17081983]; Ser878 [HPRD, KEA; PMID 10574929, 19651622, 17081983]; Ser946 [KEA, RLIMS-P, SIGNOR; PMID 10574929, 17081983]; Ser947 [HPRD, KEA, PhosphoSite, phosphoELM; PMID 10574929, 19651622, 17081983]
- PIMREG: Ser131 [HPRD, PhosphoSite, REACH, SIGNOR; PMID 23419774]
- SF1: Ser80 [PhosphoSite, SIGNOR; PMID 16420481, 23175611]; Ser82 [PhosphoSite, SIGNOR; PMID 16420481, 23175611]; Ser205 [HPRD, PhosphoSite, phosphoELM]; Ser207 [HPRD, PhosphoSite, phosphoELM]
- STMN1: Ser38 [HPRD, PhosphoSite, SIGNOR, phosphoELM; PMID 19033656]
- SYN1: Ser438 [KEA, PhosphoSite, SIGNOR, phosphoELM; PMID 10880969]

Enzyme: UHMK1
Protein name: Serine/threonine-protein kinase Kist